Pathway figure: Cardiac contraction activates endocardial Notch signaling in a primary cilia-dependent manner to regulate trabeculation
Paper: Cardiac contraction activates endocardial Notch signaling to modulate chamber maturation in zebrafish. Leigh Ann Samsa, et al. Development. 2015 Dec 1;142(23):4080-4091. PMC4712836, F7
Candidate Homo sapiens genes, from OCR of the figure and alias matching: NOTCH3, NOTCH1, NOTCH2, NOTCH4, ERBB4, ERBB2

Caption: Cardiac contraction activates endocardial Notch signaling in a primary cilia-dependent manner to regulate trabeculation. Schematic diagram. (Blue boxes) Cardiac contraction activates a regulatory Notch-Ephrin B2a-Neuregulin 1 pathway in endocardial cells to activate ErbB2 signaling in cardiomyocytes to promote trabeculation. (Red box) Given that Notch activation in non-contractile hearts is not sufficient for trabeculation, cardiac contraction also stimulates parallel pathways to promote trabeculation. (Purple boxes) Cardiac contraction causes blood flow, which is likely to be detected by primary cilia to activate Notch1.
